# juvenile-hormone esterase
EC 3.1.1.59
Class: Hydrolases > Acting on ester bonds > Carboxylic-ester hydrolases
Systematic name: methyl-(2E,6E,10R)-10,11-epoxy-3,7,11-trimethyltrideca-2,6-dienoate acylhydrolase
Also called: JH-esterase; juvenile hormone analog esterase; juvenile hormone carboxyesterase; methyl-(2E,6E)-(10R,11S)-10,11-epoxy-3,7,11-trimethyltrideca-2,6-dienoate acylhydrolase

Reaction:
  (1) juvenile hormone I + H2O = juvenile hormone I acid + methanol
  (2) juvenile hormone III + H2O = juvenile hormone III acid + methanol

Reactions in KEGG:
  Juvenile hormone II + H2O <=> Juvenile hormone II acid + Methanol (R04608)
  (10S)-Juvenile hormone III diol + H2O <=> (10S)-Juvenile hormone III acid diol + Methanol (R08150)
  Juvenile hormone I + H2O <=> Juvenile hormone I acid + Methanol (R10983)
  Juvenile hormone III + H2O <=> Juvenile hormone III acid + Methanol (R08149)

Substrates:
  juvenile hormone I; H2O; juvenile hormone III

Products:
  juvenile hormone I acid; methanol; juvenile hormone III acid

Pathways:
  Insect hormone biosynthesis (map00981)

Comment:
  Demethylates the insect juvenile hormones JH1 and JH3, but does not hydrolyse the analogous ethyl or isopropyl esters.

Orthologs:
  juvenile-hormone esterase (JHE, K01063)

History:
  EC 3.1.1.59 created 1989, modified 2015

References:
  de Kort CAD and Granger NA. Regulation of the juvenile hormone titer. Annu Rev Entomol 26:1-28 (1981)
  Mitsui T et al. Metabolism of juvenile hormone by the epidermis of the tobacco hornworm (Manduca sexta). Insect Biochem 9:637-643 (1979)
